Target: CFAP77
Organism: Homo sapiens
Identifier: Q6ZQR2
Protein name: Cilia- and flagella-associated protein 77

Regulation collected from pathway and interaction resources:
- FOXP3 (Forkhead box protein P3) regulates transcription of CFAP77 [HTRIdb; PMID 20554955]

Intercellular roles and location: intracellular